TBX5 (T-box transcription factor 5)
Homo sapiens, OmniPath curated transcription factor targets

Targets, with the resources that list them (5):
- CDKN2A (cyclin dependent kinase inhibitor 2A): CollecTRI, DoRothEA, JASPAR, SIGNOR, TRRUST; PMID 20802524
- GJA5 (gap junction protein alpha 5): CollecTRI, DoRothEA, ExTRI, TRRUST; PMID 15158141, 15537493, 18451335
- ITGA9 (integrin subunit alpha 9): CollecTRI, DoRothEA, TRRUST; PMID 23139255
- MYH6 (myosin heavy chain 6): ARACNe-GTEx, CollecTRI, DoRothEA, GEREDB, TRRUST; PMID 15735645
- NPPA (natriuretic peptide A): CollecTRI, DoRothEA, ExTRI, JASPAR, SIGNOR, TRRUST; PMID 11555635, 14573514, 14978031, 15158141, 17468179, 17584735, 18451335
